# Cefmetazole
KEGG compound C08103

[Properties]
Formula: C15H17N7O5S3
Exact mass: 471.0453
Mol weight: 471.54

[Comment]
Same as: D00910

[Cross-references]
CAS: 56796-20-4
PubChem: 10303
ChEBI: 3489
PDB-CCD: 4KO[PDBj]
J-GLOBAL: J14.542D
